bisphenol F (part 12 of 14)
Homo sapiens, Comparative Toxicogenomics Database, MeSH C000611646

- [INS protein co-treated with Dexamethasone co-treated with 1-Methyl-3-isobutylxanthine co-treated with Indomethacin co-treated with bisphenol F] results in increased expression of TBX19 mRNA (PMID 28628672)
- [INS protein co-treated with Dexamethasone co-treated with 1-Methyl-3-isobutylxanthine co-treated with Indomethacin co-treated with bisphenol F] results in increased expression of TCEAL8 mRNA (PMID 28628672)
- [INS protein co-treated with Dexamethasone co-treated with 1-Methyl-3-isobutylxanthine co-treated with Indomethacin co-treated with bisphenol F] results in increased expression of TCP11L2 mRNA (PMID 28628672)
- [INS protein co-treated with Dexamethasone co-treated with 1-Methyl-3-isobutylxanthine co-treated with Indomethacin co-treated with bisphenol F] results in increased expression of TERF1 mRNA (PMID 28628672)
- [INS protein co-treated with Dexamethasone co-treated with 1-Methyl-3-isobutylxanthine co-treated with Indomethacin co-treated with bisphenol F] results in increased expression of TFE3 mRNA (PMID 28628672)
- [INS protein co-treated with Dexamethasone co-treated with 1-Methyl-3-isobutylxanthine co-treated with Indomethacin co-treated with bisphenol F] results in increased expression of TGFB3 mRNA (PMID 28628672)
- [INS protein co-treated with Dexamethasone co-treated with 1-Methyl-3-isobutylxanthine co-treated with Indomethacin co-treated with bisphenol F] results in increased expression of THAP1 mRNA (PMID 28628672)
- [INS protein co-treated with Dexamethasone co-treated with 1-Methyl-3-isobutylxanthine co-treated with Indomethacin co-treated with bisphenol F] results in increased expression of THAP7-AS1 mRNA (PMID 28628672)
- [INS protein co-treated with Dexamethasone co-treated with 1-Methyl-3-isobutylxanthine co-treated with Indomethacin co-treated with bisphenol F] results in increased expression of THOC2 mRNA (PMID 28628672)
- [INS protein co-treated with Dexamethasone co-treated with 1-Methyl-3-isobutylxanthine co-treated with Indomethacin co-treated with bisphenol F] results in increased expression of THRA mRNA (PMID 28628672)
- [INS protein co-treated with Dexamethasone co-treated with 1-Methyl-3-isobutylxanthine co-treated with Indomethacin co-treated with bisphenol F] results in increased expression of TICAM2 mRNA (PMID 28628672)
- [INS protein co-treated with Dexamethasone co-treated with 1-Methyl-3-isobutylxanthine co-treated with Indomethacin co-treated with bisphenol F] results in increased expression of TIGD6 mRNA (PMID 28628672)
- [INS protein co-treated with Dexamethasone co-treated with 1-Methyl-3-isobutylxanthine co-treated with Indomethacin co-treated with bisphenol F] results in increased expression of TIMM22 mRNA (PMID 28628672)
- [INS protein co-treated with Dexamethasone co-treated with 1-Methyl-3-isobutylxanthine co-treated with Indomethacin co-treated with bisphenol F] results in increased expression of TIMM9 mRNA (PMID 28628672)
- [INS protein co-treated with Dexamethasone co-treated with 1-Methyl-3-isobutylxanthine co-treated with Indomethacin co-treated with bisphenol F] results in increased expression of TLE1 mRNA (PMID 28628672)
- [INS protein co-treated with Dexamethasone co-treated with 1-Methyl-3-isobutylxanthine co-treated with Indomethacin co-treated with bisphenol F] results in increased expression of TLNRD1 mRNA (PMID 28628672)
- [INS protein co-treated with Dexamethasone co-treated with 1-Methyl-3-isobutylxanthine co-treated with Indomethacin co-treated with bisphenol F] results in increased expression of TLR3 mRNA (PMID 28628672)
- [INS protein co-treated with Dexamethasone co-treated with 1-Methyl-3-isobutylxanthine co-treated with Indomethacin co-treated with bisphenol F] results in increased expression of TLR4 mRNA (PMID 28628672)
- [INS protein co-treated with Dexamethasone co-treated with 1-Methyl-3-isobutylxanthine co-treated with Indomethacin co-treated with bisphenol F] results in increased expression of TM9SF3 mRNA (PMID 28628672)
- [INS protein co-treated with Dexamethasone co-treated with 1-Methyl-3-isobutylxanthine co-treated with Indomethacin co-treated with bisphenol F] results in increased expression of TM9SF4 mRNA (PMID 28628672)
- [INS protein co-treated with Dexamethasone co-treated with 1-Methyl-3-isobutylxanthine co-treated with Indomethacin co-treated with bisphenol F] results in increased expression of TMED10 mRNA (PMID 28628672)
- [INS protein co-treated with Dexamethasone co-treated with 1-Methyl-3-isobutylxanthine co-treated with Indomethacin co-treated with bisphenol F] results in increased expression of TMEM106C mRNA (PMID 28628672)
- [INS protein co-treated with Dexamethasone co-treated with 1-Methyl-3-isobutylxanthine co-treated with Indomethacin co-treated with bisphenol F] results in increased expression of TMEM109 mRNA (PMID 28628672)
- [INS protein co-treated with Dexamethasone co-treated with 1-Methyl-3-isobutylxanthine co-treated with Indomethacin co-treated with bisphenol F] results in increased expression of TMEM115 mRNA (PMID 28628672)
- [INS protein co-treated with Dexamethasone co-treated with 1-Methyl-3-isobutylxanthine co-treated with Indomethacin co-treated with bisphenol F] results in increased expression of TMEM170A mRNA (PMID 28628672)
- [INS protein co-treated with Dexamethasone co-treated with 1-Methyl-3-isobutylxanthine co-treated with Indomethacin co-treated with bisphenol F] results in increased expression of TMEM179B mRNA (PMID 28628672)
- [INS protein co-treated with Dexamethasone co-treated with 1-Methyl-3-isobutylxanthine co-treated with Indomethacin co-treated with bisphenol F] results in increased expression of TMEM185A mRNA (PMID 28628672)
- [INS protein co-treated with Dexamethasone co-treated with 1-Methyl-3-isobutylxanthine co-treated with Indomethacin co-treated with bisphenol F] results in increased expression of TMEM200C mRNA (PMID 28628672)
- [INS protein co-treated with Dexamethasone co-treated with 1-Methyl-3-isobutylxanthine co-treated with Indomethacin co-treated with bisphenol F] results in increased expression of TMEM208 mRNA (PMID 28628672)
- [INS protein co-treated with Dexamethasone co-treated with 1-Methyl-3-isobutylxanthine co-treated with Indomethacin co-treated with bisphenol F] results in increased expression of TMEM258 mRNA (PMID 28628672)
- [INS protein co-treated with Dexamethasone co-treated with 1-Methyl-3-isobutylxanthine co-treated with Indomethacin co-treated with bisphenol F] results in increased expression of TMEM30B mRNA (PMID 28628672)
- [INS protein co-treated with Dexamethasone co-treated with 1-Methyl-3-isobutylxanthine co-treated with Indomethacin co-treated with bisphenol F] results in increased expression of TMEM50B mRNA (PMID 28628672)
- [INS protein co-treated with Dexamethasone co-treated with 1-Methyl-3-isobutylxanthine co-treated with Indomethacin co-treated with bisphenol F] results in increased expression of TMEM59 mRNA (PMID 28628672)
- [INS protein co-treated with Dexamethasone co-treated with 1-Methyl-3-isobutylxanthine co-treated with Indomethacin co-treated with bisphenol F] results in increased expression of TMTC3 mRNA (PMID 28628672)
- [INS protein co-treated with Dexamethasone co-treated with 1-Methyl-3-isobutylxanthine co-treated with Indomethacin co-treated with bisphenol F] results in increased expression of TNFAIP8 mRNA (PMID 28628672)
- [INS protein co-treated with Dexamethasone co-treated with 1-Methyl-3-isobutylxanthine co-treated with Indomethacin co-treated with bisphenol F] results in increased expression of TNFRSF11B mRNA (PMID 28628672)
- [INS protein co-treated with Dexamethasone co-treated with 1-Methyl-3-isobutylxanthine co-treated with Indomethacin co-treated with bisphenol F] results in increased expression of TNFRSF1A mRNA (PMID 28628672)
- [INS protein co-treated with Dexamethasone co-treated with 1-Methyl-3-isobutylxanthine co-treated with Indomethacin co-treated with bisphenol F] results in increased expression of TNFSF12 mRNA (PMID 28628672)
- [INS protein co-treated with Dexamethasone co-treated with 1-Methyl-3-isobutylxanthine co-treated with Indomethacin co-treated with bisphenol F] results in increased expression of TOB2 mRNA (PMID 28628672)
- [INS protein co-treated with Dexamethasone co-treated with 1-Methyl-3-isobutylxanthine co-treated with Indomethacin co-treated with bisphenol F] results in increased expression of TOP1MT mRNA (PMID 28628672)
- [INS protein co-treated with Dexamethasone co-treated with 1-Methyl-3-isobutylxanthine co-treated with Indomethacin co-treated with bisphenol F] results in increased expression of TPP1 mRNA (PMID 28628672)
- [INS protein co-treated with Dexamethasone co-treated with 1-Methyl-3-isobutylxanthine co-treated with Indomethacin co-treated with bisphenol F] results in increased expression of TPST1 mRNA (PMID 28628672)
- [INS protein co-treated with Dexamethasone co-treated with 1-Methyl-3-isobutylxanthine co-treated with Indomethacin co-treated with bisphenol F] results in increased expression of TRAPPC1 mRNA (PMID 28628672)
- [INS protein co-treated with Dexamethasone co-treated with 1-Methyl-3-isobutylxanthine co-treated with Indomethacin co-treated with bisphenol F] results in increased expression of TRAPPC2 mRNA (PMID 28628672)
- [INS protein co-treated with Dexamethasone co-treated with 1-Methyl-3-isobutylxanthine co-treated with Indomethacin co-treated with bisphenol F] results in increased expression of TRIM13 mRNA (PMID 28628672)
- [INS protein co-treated with Dexamethasone co-treated with 1-Methyl-3-isobutylxanthine co-treated with Indomethacin co-treated with bisphenol F] results in increased expression of TRIM24 mRNA (PMID 28628672)
- [INS protein co-treated with Dexamethasone co-treated with 1-Methyl-3-isobutylxanthine co-treated with Indomethacin co-treated with bisphenol F] results in increased expression of TRIM26 mRNA (PMID 28628672)
- [INS protein co-treated with Dexamethasone co-treated with 1-Methyl-3-isobutylxanthine co-treated with Indomethacin co-treated with bisphenol F] results in increased expression of TRIM32 mRNA (PMID 28628672)
- [INS protein co-treated with Dexamethasone co-treated with 1-Methyl-3-isobutylxanthine co-treated with Indomethacin co-treated with bisphenol F] results in increased expression of TRIM6 mRNA (PMID 28628672)
- [INS protein co-treated with Dexamethasone co-treated with 1-Methyl-3-isobutylxanthine co-treated with Indomethacin co-treated with bisphenol F] results in increased expression of TRIM8 mRNA (PMID 28628672)
- [INS protein co-treated with Dexamethasone co-treated with 1-Methyl-3-isobutylxanthine co-treated with Indomethacin co-treated with bisphenol F] results in increased expression of TRIP10 mRNA (PMID 28628672)
- [INS protein co-treated with Dexamethasone co-treated with 1-Methyl-3-isobutylxanthine co-treated with Indomethacin co-treated with bisphenol F] results in increased expression of TRPC1 mRNA (PMID 28628672)
- [INS protein co-treated with Dexamethasone co-treated with 1-Methyl-3-isobutylxanthine co-treated with Indomethacin co-treated with bisphenol F] results in increased expression of TSKS mRNA (PMID 28628672)
- [INS protein co-treated with Dexamethasone co-treated with 1-Methyl-3-isobutylxanthine co-treated with Indomethacin co-treated with bisphenol F] results in increased expression of TSNAX mRNA (PMID 28628672)
- [INS protein co-treated with Dexamethasone co-treated with 1-Methyl-3-isobutylxanthine co-treated with Indomethacin co-treated with bisphenol F] results in increased expression of TSPYL1 mRNA (PMID 28628672)
- [INS protein co-treated with Dexamethasone co-treated with 1-Methyl-3-isobutylxanthine co-treated with Indomethacin co-treated with bisphenol F] results in increased expression of TSPYL2 mRNA (PMID 28628672)
- [INS protein co-treated with Dexamethasone co-treated with 1-Methyl-3-isobutylxanthine co-treated with Indomethacin co-treated with bisphenol F] results in increased expression of TUSC1 mRNA (PMID 28628672)
- [INS protein co-treated with Dexamethasone co-treated with 1-Methyl-3-isobutylxanthine co-treated with Indomethacin co-treated with bisphenol F] results in increased expression of TUSC2 mRNA (PMID 28628672)
- [INS protein co-treated with Dexamethasone co-treated with 1-Methyl-3-isobutylxanthine co-treated with Indomethacin co-treated with bisphenol F] results in increased expression of TWIST2 mRNA (PMID 28628672)
- [INS protein co-treated with Dexamethasone co-treated with 1-Methyl-3-isobutylxanthine co-treated with Indomethacin co-treated with bisphenol F] results in increased expression of TXLNG mRNA (PMID 28628672)
- [INS protein co-treated with Dexamethasone co-treated with 1-Methyl-3-isobutylxanthine co-treated with Indomethacin co-treated with bisphenol F] results in increased expression of UBAP1 mRNA (PMID 28628672)
- [INS protein co-treated with Dexamethasone co-treated with 1-Methyl-3-isobutylxanthine co-treated with Indomethacin co-treated with bisphenol F] results in increased expression of UBAP2L mRNA (PMID 28628672)
- [INS protein co-treated with Dexamethasone co-treated with 1-Methyl-3-isobutylxanthine co-treated with Indomethacin co-treated with bisphenol F] results in increased expression of UBE2DNL mRNA (PMID 28628672)
- [INS protein co-treated with Dexamethasone co-treated with 1-Methyl-3-isobutylxanthine co-treated with Indomethacin co-treated with bisphenol F] results in increased expression of UBE2H mRNA (PMID 28628672)
- [INS protein co-treated with Dexamethasone co-treated with 1-Methyl-3-isobutylxanthine co-treated with Indomethacin co-treated with bisphenol F] results in increased expression of UBE2T mRNA (PMID 28628672)
- [INS protein co-treated with Dexamethasone co-treated with 1-Methyl-3-isobutylxanthine co-treated with Indomethacin co-treated with bisphenol F] results in increased expression of UBE3D mRNA (PMID 28628672)
- [INS protein co-treated with Dexamethasone co-treated with 1-Methyl-3-isobutylxanthine co-treated with Indomethacin co-treated with bisphenol F] results in increased expression of UBIAD1 mRNA (PMID 28628672)
- [INS protein co-treated with Dexamethasone co-treated with 1-Methyl-3-isobutylxanthine co-treated with Indomethacin co-treated with bisphenol F] results in increased expression of UBL7 mRNA (PMID 28628672)
- [INS protein co-treated with Dexamethasone co-treated with 1-Methyl-3-isobutylxanthine co-treated with Indomethacin co-treated with bisphenol F] results in increased expression of UNC93B1 mRNA (PMID 28628672)
- [INS protein co-treated with Dexamethasone co-treated with 1-Methyl-3-isobutylxanthine co-treated with Indomethacin co-treated with bisphenol F] results in increased expression of UQCR10 mRNA (PMID 28628672)
- [INS protein co-treated with Dexamethasone co-treated with 1-Methyl-3-isobutylxanthine co-treated with Indomethacin co-treated with bisphenol F] results in increased expression of UQCRQ mRNA (PMID 28628672)
- [INS protein co-treated with Dexamethasone co-treated with 1-Methyl-3-isobutylxanthine co-treated with Indomethacin co-treated with bisphenol F] results in increased expression of USP13 mRNA (PMID 28628672)
- [INS protein co-treated with Dexamethasone co-treated with 1-Methyl-3-isobutylxanthine co-treated with Indomethacin co-treated with bisphenol F] results in increased expression of USP15 mRNA (PMID 28628672)
- [INS protein co-treated with Dexamethasone co-treated with 1-Methyl-3-isobutylxanthine co-treated with Indomethacin co-treated with bisphenol F] results in increased expression of USP30-AS1 mRNA (PMID 28628672)
- [INS protein co-treated with Dexamethasone co-treated with 1-Methyl-3-isobutylxanthine co-treated with Indomethacin co-treated with bisphenol F] results in increased expression of USP33 mRNA (PMID 28628672)
- [INS protein co-treated with Dexamethasone co-treated with 1-Methyl-3-isobutylxanthine co-treated with Indomethacin co-treated with bisphenol F] results in increased expression of UTP15 mRNA (PMID 28628672)
- [INS protein co-treated with Dexamethasone co-treated with 1-Methyl-3-isobutylxanthine co-treated with Indomethacin co-treated with bisphenol F] results in increased expression of VAMP4 mRNA (PMID 28628672)
- [INS protein co-treated with Dexamethasone co-treated with 1-Methyl-3-isobutylxanthine co-treated with Indomethacin co-treated with bisphenol F] results in increased expression of VAPA mRNA (PMID 28628672)
- [INS protein co-treated with Dexamethasone co-treated with 1-Methyl-3-isobutylxanthine co-treated with Indomethacin co-treated with bisphenol F] results in increased expression of VEZF1 mRNA (PMID 28628672)
- [INS protein co-treated with Dexamethasone co-treated with 1-Methyl-3-isobutylxanthine co-treated with Indomethacin co-treated with bisphenol F] results in increased expression of VIPAS39 mRNA (PMID 28628672)
- [INS protein co-treated with Dexamethasone co-treated with 1-Methyl-3-isobutylxanthine co-treated with Indomethacin co-treated with bisphenol F] results in increased expression of VKORC1 mRNA (PMID 28628672)
- [INS protein co-treated with Dexamethasone co-treated with 1-Methyl-3-isobutylxanthine co-treated with Indomethacin co-treated with bisphenol F] results in increased expression of VPS25 mRNA (PMID 28628672)
- [INS protein co-treated with Dexamethasone co-treated with 1-Methyl-3-isobutylxanthine co-treated with Indomethacin co-treated with bisphenol F] results in increased expression of VPS52 mRNA (PMID 28628672)
- [INS protein co-treated with Dexamethasone co-treated with 1-Methyl-3-isobutylxanthine co-treated with Indomethacin co-treated with bisphenol F] results in increased expression of VSIR mRNA (PMID 28628672)
- [INS protein co-treated with Dexamethasone co-treated with 1-Methyl-3-isobutylxanthine co-treated with Indomethacin co-treated with bisphenol F] results in increased expression of VTI1A mRNA (PMID 28628672)
- [INS protein co-treated with Dexamethasone co-treated with 1-Methyl-3-isobutylxanthine co-treated with Indomethacin co-treated with bisphenol F] results in increased expression of VTN mRNA (PMID 28628672)
- [INS protein co-treated with Dexamethasone co-treated with 1-Methyl-3-isobutylxanthine co-treated with Indomethacin co-treated with bisphenol F] results in increased expression of WBP11 mRNA (PMID 28628672)
- [INS protein co-treated with Dexamethasone co-treated with 1-Methyl-3-isobutylxanthine co-treated with Indomethacin co-treated with bisphenol F] results in increased expression of WBP1 mRNA (PMID 28628672)
- [INS protein co-treated with Dexamethasone co-treated with 1-Methyl-3-isobutylxanthine co-treated with Indomethacin co-treated with bisphenol F] results in increased expression of WDR54 mRNA (PMID 28628672)
- [INS protein co-treated with Dexamethasone co-treated with 1-Methyl-3-isobutylxanthine co-treated with Indomethacin co-treated with bisphenol F] results in increased expression of WDR83 mRNA (PMID 28628672)
- [INS protein co-treated with Dexamethasone co-treated with 1-Methyl-3-isobutylxanthine co-treated with Indomethacin co-treated with bisphenol F] results in increased expression of WDR83OS mRNA (PMID 28628672)
- [INS protein co-treated with Dexamethasone co-treated with 1-Methyl-3-isobutylxanthine co-treated with Indomethacin co-treated with bisphenol F] results in increased expression of WIPF1 mRNA (PMID 28628672)
- [INS protein co-treated with Dexamethasone co-treated with 1-Methyl-3-isobutylxanthine co-treated with Indomethacin co-treated with bisphenol F] results in increased expression of WIPF2 mRNA (PMID 28628672)
- [INS protein co-treated with Dexamethasone co-treated with 1-Methyl-3-isobutylxanthine co-treated with Indomethacin co-treated with bisphenol F] results in increased expression of WNT3 mRNA (PMID 28628672)
- [INS protein co-treated with Dexamethasone co-treated with 1-Methyl-3-isobutylxanthine co-treated with Indomethacin co-treated with bisphenol F] results in increased expression of YAP1 mRNA (PMID 28628672)
- [INS protein co-treated with Dexamethasone co-treated with 1-Methyl-3-isobutylxanthine co-treated with Indomethacin co-treated with bisphenol F] results in increased expression of YIPF1 mRNA (PMID 28628672)
- [INS protein co-treated with Dexamethasone co-treated with 1-Methyl-3-isobutylxanthine co-treated with Indomethacin co-treated with bisphenol F] results in increased expression of YIPF3 mRNA (PMID 28628672)
- [INS protein co-treated with Dexamethasone co-treated with 1-Methyl-3-isobutylxanthine co-treated with Indomethacin co-treated with bisphenol F] results in increased expression of YPEL2 mRNA (PMID 28628672)
- [INS protein co-treated with Dexamethasone co-treated with 1-Methyl-3-isobutylxanthine co-treated with Indomethacin co-treated with bisphenol F] results in increased expression of YPEL3 mRNA (PMID 28628672)
- [INS protein co-treated with Dexamethasone co-treated with 1-Methyl-3-isobutylxanthine co-treated with Indomethacin co-treated with bisphenol F] results in increased expression of YPEL5 mRNA (PMID 28628672)
- [INS protein co-treated with Dexamethasone co-treated with 1-Methyl-3-isobutylxanthine co-treated with Indomethacin co-treated with bisphenol F] results in increased expression of YWHAEP1 mRNA (PMID 28628672)
- [INS protein co-treated with Dexamethasone co-treated with 1-Methyl-3-isobutylxanthine co-treated with Indomethacin co-treated with bisphenol F] results in increased expression of YWHAH mRNA (PMID 28628672)
- [INS protein co-treated with Dexamethasone co-treated with 1-Methyl-3-isobutylxanthine co-treated with Indomethacin co-treated with bisphenol F] results in increased expression of ZBTB4 mRNA (PMID 28628672)
- [INS protein co-treated with Dexamethasone co-treated with 1-Methyl-3-isobutylxanthine co-treated with Indomethacin co-treated with bisphenol F] results in increased expression of ZC3H11A mRNA (PMID 28628672)
- [INS protein co-treated with Dexamethasone co-treated with 1-Methyl-3-isobutylxanthine co-treated with Indomethacin co-treated with bisphenol F] results in increased expression of ZCCHC7 mRNA (PMID 28628672)
- [INS protein co-treated with Dexamethasone co-treated with 1-Methyl-3-isobutylxanthine co-treated with Indomethacin co-treated with bisphenol F] results in increased expression of ZDHHC17 mRNA (PMID 28628672)
- [INS protein co-treated with Dexamethasone co-treated with 1-Methyl-3-isobutylxanthine co-treated with Indomethacin co-treated with bisphenol F] results in increased expression of ZDHHC3 mRNA (PMID 28628672)
- [INS protein co-treated with Dexamethasone co-treated with 1-Methyl-3-isobutylxanthine co-treated with Indomethacin co-treated with bisphenol F] results in increased expression of ZDHHC9 mRNA (PMID 28628672)
- [INS protein co-treated with Dexamethasone co-treated with 1-Methyl-3-isobutylxanthine co-treated with Indomethacin co-treated with bisphenol F] results in increased expression of ZEB2 mRNA (PMID 28628672)
- [INS protein co-treated with Dexamethasone co-treated with 1-Methyl-3-isobutylxanthine co-treated with Indomethacin co-treated with bisphenol F] results in increased expression of ZFAND2A mRNA (PMID 28628672)
- [INS protein co-treated with Dexamethasone co-treated with 1-Methyl-3-isobutylxanthine co-treated with Indomethacin co-treated with bisphenol F] results in increased expression of ZFP36L2 mRNA (PMID 28628672)
- [INS protein co-treated with Dexamethasone co-treated with 1-Methyl-3-isobutylxanthine co-treated with Indomethacin co-treated with bisphenol F] results in increased expression of ZFP36 mRNA (PMID 28628672)
- [INS protein co-treated with Dexamethasone co-treated with 1-Methyl-3-isobutylxanthine co-treated with Indomethacin co-treated with bisphenol F] results in increased expression of ZFR mRNA (PMID 28628672)
- [INS protein co-treated with Dexamethasone co-treated with 1-Methyl-3-isobutylxanthine co-treated with Indomethacin co-treated with bisphenol F] results in increased expression of ZFYVE16 mRNA (PMID 28628672)
- [INS protein co-treated with Dexamethasone co-treated with 1-Methyl-3-isobutylxanthine co-treated with Indomethacin co-treated with bisphenol F] results in increased expression of ZFYVE1 mRNA (PMID 28628672)
- [INS protein co-treated with Dexamethasone co-treated with 1-Methyl-3-isobutylxanthine co-treated with Indomethacin co-treated with bisphenol F] results in increased expression of ZFYVE28 mRNA (PMID 28628672)
- [INS protein co-treated with Dexamethasone co-treated with 1-Methyl-3-isobutylxanthine co-treated with Indomethacin co-treated with bisphenol F] results in increased expression of ZMAT3 mRNA (PMID 28628672)
- [INS protein co-treated with Dexamethasone co-treated with 1-Methyl-3-isobutylxanthine co-treated with Indomethacin co-treated with bisphenol F] results in increased expression of ZMAT5 mRNA (PMID 28628672)
- [INS protein co-treated with Dexamethasone co-treated with 1-Methyl-3-isobutylxanthine co-treated with Indomethacin co-treated with bisphenol F] results in increased expression of ZMYND11 mRNA (PMID 28628672)
- [INS protein co-treated with Dexamethasone co-treated with 1-Methyl-3-isobutylxanthine co-treated with Indomethacin co-treated with bisphenol F] results in increased expression of ZNF101 mRNA (PMID 28628672)
- [INS protein co-treated with Dexamethasone co-treated with 1-Methyl-3-isobutylxanthine co-treated with Indomethacin co-treated with bisphenol F] results in increased expression of ZNF124 mRNA (PMID 28628672)
- [INS protein co-treated with Dexamethasone co-treated with 1-Methyl-3-isobutylxanthine co-treated with Indomethacin co-treated with bisphenol F] results in increased expression of ZNF189 mRNA (PMID 28628672)
- [INS protein co-treated with Dexamethasone co-treated with 1-Methyl-3-isobutylxanthine co-treated with Indomethacin co-treated with bisphenol F] results in increased expression of ZNF248 mRNA (PMID 28628672)
- [INS protein co-treated with Dexamethasone co-treated with 1-Methyl-3-isobutylxanthine co-treated with Indomethacin co-treated with bisphenol F] results in increased expression of ZNF267 mRNA (PMID 28628672)
- [INS protein co-treated with Dexamethasone co-treated with 1-Methyl-3-isobutylxanthine co-treated with Indomethacin co-treated with bisphenol F] results in increased expression of ZNF271P mRNA (PMID 28628672)
- [INS protein co-treated with Dexamethasone co-treated with 1-Methyl-3-isobutylxanthine co-treated with Indomethacin co-treated with bisphenol F] results in increased expression of ZNF292 mRNA (PMID 28628672)
- [INS protein co-treated with Dexamethasone co-treated with 1-Methyl-3-isobutylxanthine co-treated with Indomethacin co-treated with bisphenol F] results in increased expression of ZNF2 mRNA (PMID 28628672)
- [INS protein co-treated with Dexamethasone co-treated with 1-Methyl-3-isobutylxanthine co-treated with Indomethacin co-treated with bisphenol F] results in increased expression of ZNF317 mRNA (PMID 28628672)
- [INS protein co-treated with Dexamethasone co-treated with 1-Methyl-3-isobutylxanthine co-treated with Indomethacin co-treated with bisphenol F] results in increased expression of ZNF33A mRNA (PMID 28628672)
- [INS protein co-treated with Dexamethasone co-treated with 1-Methyl-3-isobutylxanthine co-treated with Indomethacin co-treated with bisphenol F] results in increased expression of ZNF358 mRNA (PMID 28628672)
- [INS protein co-treated with Dexamethasone co-treated with 1-Methyl-3-isobutylxanthine co-treated with Indomethacin co-treated with bisphenol F] results in increased expression of ZNF383 mRNA (PMID 28628672)
- [INS protein co-treated with Dexamethasone co-treated with 1-Methyl-3-isobutylxanthine co-treated with Indomethacin co-treated with bisphenol F] results in increased expression of ZNF410 mRNA (PMID 28628672)
- [INS protein co-treated with Dexamethasone co-treated with 1-Methyl-3-isobutylxanthine co-treated with Indomethacin co-treated with bisphenol F] results in increased expression of ZNF414 mRNA (PMID 28628672)
- [INS protein co-treated with Dexamethasone co-treated with 1-Methyl-3-isobutylxanthine co-treated with Indomethacin co-treated with bisphenol F] results in increased expression of ZNF518A mRNA (PMID 28628672)
- [INS protein co-treated with Dexamethasone co-treated with 1-Methyl-3-isobutylxanthine co-treated with Indomethacin co-treated with bisphenol F] results in increased expression of ZNF542P mRNA (PMID 28628672)
- [INS protein co-treated with Dexamethasone co-treated with 1-Methyl-3-isobutylxanthine co-treated with Indomethacin co-treated with bisphenol F] results in increased expression of ZNF543 mRNA (PMID 28628672)
- [INS protein co-treated with Dexamethasone co-treated with 1-Methyl-3-isobutylxanthine co-treated with Indomethacin co-treated with bisphenol F] results in increased expression of ZNF549 mRNA (PMID 28628672)
- [INS protein co-treated with Dexamethasone co-treated with 1-Methyl-3-isobutylxanthine co-treated with Indomethacin co-treated with bisphenol F] results in increased expression of ZNF564 mRNA (PMID 28628672)
- [INS protein co-treated with Dexamethasone co-treated with 1-Methyl-3-isobutylxanthine co-treated with Indomethacin co-treated with bisphenol F] results in increased expression of ZNF580 mRNA (PMID 28628672)
- [INS protein co-treated with Dexamethasone co-treated with 1-Methyl-3-isobutylxanthine co-treated with Indomethacin co-treated with bisphenol F] results in increased expression of ZNF621 mRNA (PMID 28628672)
